Organism: Exiguobacterium artemiae (strain DSM 17290 / CCUG 55495 / CIP 109462 / JCM 13490 / 255-15) (Exiguobacterium sibiricum)

Member: Glucose-6-phosphate isomerase, gene pgi (Exig_2289), UniProt B1YKI7, EC 5.3.1.9
  alpha-D-glucose 6-phosphate = beta-D-fructose 6-phosphate [RHEA:11816]
  Location: Cytoplasm
  Evidence for the pathway: by sequence model
Member: Triosephosphate isomerase, gene tpiA (Exig_2395), UniProt B1YLE0, EC 5.3.1.1
  D-glyceraldehyde 3-phosphate = dihydroxyacetone phosphate [RHEA:18585]
  Location: Cytoplasm
  Function: Involved in the gluconeogenesis. Catalyzes stereospecifically the conversion of dihydroxyacetone phosphate (DHAP) to D-glyceraldehyde-3-phosphate (G3P).
  Evidence for the pathway: by sequence model

Pathway: gluconeogenesis (carbohydrate biosynthesis) in Exiguobacterium artemiae (strain DSM 17290 / CCUG 55495 / CIP 109462 / JCM 13490 / 255-15) (Exiguobacterium sibiricum).
